Relations of Homo sapiens OR2T29 in Comparative Toxicogenomics Database, through Pathway Commons
This database curates links between chemicals and genes. Its gene-to-gene pairs are inferred by rule, often only because both genes are linked to the same chemical, so the cited papers may not show a direct effect.

OR2T29 is affected by CGP 52608 [PMID 28238834].
OR2T29 is in a complex with RORA.